Mechanism and therapeutic strategy of hepatic TM6SF2-deficient non-alcoholic fatty liver diseases via in vivo and in vitro experiments
Mechanism and therapeutic strategy of hepatic TM6SF2-deficient non-alcoholic fatty liver diseases via in vivo and in vitro experiments. Zu-Yin Li, et al. World J Gastroenterol. 2022 Jul 7;28(25):2937-2954. PMC9280743, F7

Schematic diagram of MK-4074 blocking acetyl-CoA carboxylase pathway and alleviating nonalcoholic fatty liver disease in TM6SF2-deficient mice. ACC: Acetyl-CoA carboxylase; NAFLD: Nonalcoholic fatty liver disease.

Candidate Homo sapiens genes, from OCR of the figure and alias matching: TM6SF2, FASN, CPT1A
Candidate Mus musculus genes, from OCR of the figure and alias matching: Tm6sf2, Acc, Fasn, Cpt1a
